A compound

Properties
- Formula: C21H31ClN6O3
- Exact mass: 450.2146
- Mol weight: 450.9622

The compound described above: D-Phe-Pro-Arg-CH2Cl
KEGG compound C02828

Cross-references
- PubChem: 5775
- ChEBI: 4223
- NIKKAJI: J2.740.186D
